3,8-dihydroxy-urolithin (cpd36012) in ModelSEED biochemistry

formula C13H8O4, charge 0, mass 228.204; SMILES O=c1oc2cc(O)ccc2c2ccc(O)cc12; InChIKey RIUPLDUFZCXCHM-UHFFFAOYSA-N

Synonyms: urolithin A

MetaCyc CPD-20705

Formed in:
- Donor-H2 + 3,8,9-trihydroxy-urolithin <=> H2O + Acceptor + 3,8-dihydroxy-urolithin (rxn43411)
- Donor-H2 + urolithin M7 <=> H2O + Acceptor + 3,8-dihydroxy-urolithin (rxn44645)
Consumed in:
- Donor-H2 + 3,8-dihydroxy-urolithin <=> H2O + Acceptor + 3-hydroxy-urolithin (rxn40923)
- UDPglucuronate + 3,8-dihydroxy-urolithin => UDP + H+ + urolithin A 8-O-glucuronide (rxn43603)
- UDPglucuronate + 3,8-dihydroxy-urolithin => UDP + H+ + urolithin A 3-O-glucuronide (rxn46802)